Protein: SHB (SH2 domain containing adaptor protein B)
Species: Homo sapiens
Database: PhosphoSitePlus regulatory sites
Protein type: Adaptor/scaffold
UniProt: Q15464

Modified sites with a known effect (3):
- Y246 phosphorylation: KVTIADDySDPFDAK | function: molecular association, regulation | process: cell motility, induced; signaling pathway regulation | protein binding: RASA1 (induced) | note: regulates EphB2 signaling | PMID 32060095
- Y297 phosphorylation: QHKGIQLyDTPYEPE | function: molecular association, regulation | process: cell motility, induced; signaling pathway regulation | protein binding: NCK1 (induced); NCK2 (induced) | note: regulates EphB2 signaling | PMID 32060095
- Y336 phosphorylation: DDRPADEyDQPWEWN | function: molecular association, regulation | process: cell motility, induced; signaling pathway regulation | protein binding: ARHGAP2 (induced); ARHGAP3 (induced) | note: regulates EphB2 signaling | PMID 32060095
